Reaction catalysed:
- beta-D-fructose 6-phosphate + UDP-alpha-D-glucose = sucrose 6(F)-phosphate + UDP + H(+)
Rhea reactions: beta-D-fructose 6-phosphate + UDP-alpha-D-glucose = sucrose 6(F)-phosphate + UDP + H(+) (RHEA:22172)
Pathways recorded on its proteins:
- Glycan biosynthesis; sucrose biosynthesis; sucrose from D-fructose 6-phosphate and UDP-alpha-D-glucose (18)

Swiss-Prot proteins (19 in 11 organisms):
- Arabidopsis thaliana (Mouse-ear cress): SPS1 (Q94BT0), SPS2 (Q9FY54), SPS3 (Q8RY24), SPS4 (F4JLK2)
- Beta vulgaris (Sugar beet): SPS (P49031)
- Citrus unshiu (Satsuma mandarin) (Citrus nobilis var. unshiu): SPS1 (O22060)
- Craterostigma plantagineum (Blue gem) (Torenia plantagineum): SPS1 (O04932), SPS2 (O04933)
- Oryza sativa subsp. indica (Rice): SPS1 (A2WYE9)
- Oryza sativa subsp. japonica (Rice): SPS1 (Q0JGK4), SPS2 (B7F7B9), SPS3 (Q67WN8), SPS4 (Q6ZHZ1), SPS5 (Q53JI9)
- Solanum tuberosum (Potato): SPS (Q43845)
- Spinacia oleracea (Spinach): SPS1 (P31928)
- Thermosipho melanesiensis (strain DSM 12029 / CIP 104789 / BI429): Tmel_0533 (A6LKE9)
- Vicia faba (Broad bean) (Faba vulgaris): SPS (Q43876)
- Zea mays (Maize): SPS (P31927)

This is EC 2.4.1.14, sucrose-phosphate synthase.
Other names: sucrosephosphate--UDP glucosyltransferase; UDP-glucose-fructose-phosphate glucosyltransferase
Class: Transferases (EC 2.-.-.-) > Glycosyltransferases (EC 2.4.-.-) > Hexosyltransferases (EC 2.4.1.-)
Comments:
- The enzyme from Synechocystis sp. strain PCC 6803 is not specific for UDP-glucose as it can use ADP-glucose and, to a lesser extent, GDP-glucose as substrates.
- The enzyme from rice leaves is activated by glucose 6-phosphate but that from cyanobacterial species is not.
- While the reaction catalyzed by this enzyme is reversible, the enzyme usually works in concert with EC 3.1.3.24 to form sucrose, making the above reaction essentially irreversible.
- The F in sucrose 6(F)-phosphate is used to indicate that the fructose residue of sucrose carries the substituent.
